Reaction: Delta(9)-tetrahydrocannabinolate (MNXM13309) + H2O2 (MNXM732620) = O2 (MNXM735438) + cannabinerolate (MNXM8367)
Mass and charge balanced.
Compounds:
- Delta(9)-tetrahydrocannabinolate (MNXM13309; chebi:66963), C22H29O4, charge -1, SMILES CCCCCC1=CC2=C(C(O)=C1C(=O)[O-])[C@@H]1C=C(C)CC[C@H]1C(C)(C)O2
- H2O2 (MNXM732620; chebi:16240), H2O2, charge 0, SMILES [H]OO[H]
- O2 (MNXM735438; chebi:15379), O2, charge 0, SMILES O=O
- cannabinerolate (MNXM8367; chebi:66961), C22H31O4, charge -1, SMILES CCCCCC1=CC(O)=C(C/C=C(/C)CCC=C(C)C)C(O)=C1C(=O)[O-]

The same reaction in each source database:
- Rhea: cannabinerolate + O2 = Delta(9)-tetrahydrocannabinolate + H2O2

Names: tetrahydrocannabinolic acid synthase
EC numbers: 1.21.3.7 (tetrahydrocannabinolic acid synthase)
Source identifiers: Rhea 34143
MetaNetX MNXR166951
